Mutual activation of Hippo-Yorkie pathway and Toll/IMD mediated anti-bacterial response in Drosophila
The Crosstalk Between Hippo-YAP Pathway and Innate Immunity. Shuai Wang, et al. Front Immunol. 2020;11:323. PMC7056731, F3

The mutual activation of Hippo-Yorkie pathway and Toll/IMD mediated anti-bacterial response in Drosophila. Yorkie-Scalloped complex induce the expression of Cactus, which abolishes the activity of Drosophila the NF-κB transcription factors dorsal/DIF and AMPs production. Yorkie also impairs the IMD pathway mediated AMPs production via suppressing the expression of Relish, the NF-κB protein in IMD pathway. Activation of Toll receptor activates Hippo via Toll-Myd88-Pelle cascade mediated degradation of Cka. The interplays between Hippo-Yorkie and Toll/IMD pathway are highlighted with red.

Possible Homo sapiens genes, matched automatically to the figure's text: MYD88, FADD, TAB2
